# Probable D,D-dipeptide transport ATP-binding protein ddpD (ddpD, b1484, UniProt P77268)

Organism: Escherichia coli K-12 MG1655
Location: Cell inner membrane; Peripheral membrane protein (Potential)
General function: Involved in nucleotide binding
Specific function: Part of the ABC transporter complex ddpABCDF, which is probably involved in D,D-dipeptide transport. Probably responsible for energy coupling to the transport system

## Metabolites
Adenosine triphosphate; ADP; D-Alanyl-D-alanine; Hydrogen ion; Phosphate; Water

## Gene Ontology
Function: adenyl nucleotide binding; adenyl ribonucleotide binding; ATP binding; ATPase activity; binding; catalytic activity; hydrolase activity; hydrolase activity, acting on acid anhydrides; hydrolase activity, acting on acid anhydrides, in phosphorus-containing anhydrides; nucleoside binding; nucleoside-triphosphatase activity; nucleotide binding; peptide transporter activity; purine nucleoside binding; pyrophosphatase activity; substrate-specific transporter activity; transporter activity
Process: establishment of localization; peptide transport; transport

## References
PMID 9097039, PMID 9278503, PMID 16738553, PMID 9751644, PMID 10500118